Text mining of the figure suggests these Homo sapiens genes: ERBB2, KLF4, SP1, PFKP, CAV1, OGT, KLF8, ACSL4, ACER2, ACY1
Text mining of the figure suggests these Mus musculus genes: Erbb2, Ad, Klf4, Sp1, Pfkp, Cav1, Ogt, Klf8, Acsl4, Acer2, gs, Gs, Acy1

Caption: Metabolic alterations in breast cancer. (1) Alterations to glycolytic metabolism. (A) KLF4 activates NBCN1 expression to maintain pH imbalance caused by increased glycolysis. (B) KLF4 increases glycolytic metabolism by activating PFKP expression. (C) Ursolic acid induces CAV1 expression through SP1 to inhibit glycolysis. (2) Modifications to hexosamine biosynthesis pathway. KLF8 expression is upregulated by OGT, a key regulator of HBP. (3) Alterations to lipid metabolism. (A) SP1 activates ACSL4 expression to increase FAO. (B) SP1 binds to the ACER2 promoter to elevate mitochondrial oxidative phosphorylation. (C) The feedforward loop of O-GlcNAc-Sp1/SREBP1/ACC1 signaling enhances LD formation.
Paper: SP and KLF Transcription Factors in Cancer Metabolism. Emilia J. Orzechowska-Licari, et al. Int J Mol Sci. 2022 Sep;23(17):9956. PMC9456310, F6
Pathway figure: SP and KLF Transcription Factors in Cancer Metabolism
